# INSYN1
Organism: Homo sapiens
Identifier: Q2T9L4
Protein name: Inhibitory synaptic factor 1

Regulation collected from pathway and interaction resources:
1. Binding partners, no direction known: BLOC1S6 [HuRI, IntAct; PMID 32296183]; BORCS6 [HINT, HuRI, IntAct; PMID 33961781, 32296183]; DTNB [HINT, HuRI; PMID 33961781]; MCRS1 [HINT, HuRI, IntAct; PMID 33961781, 32296183]; PPP1CC [HINT, Lit-BM-17; PMID 21382349, 23080069]; SNAPIN [HINT, HuRI, IntAct; PMID 33961781, 32296183]; WASHC3 [HINT, HuRI, IntAct; PMID 33961781, 32296183]

Intercellular roles and location: intracellular